Kinetic measurements of one enzymatic reaction
Vitis vinifera: flavonoid 3',5'-methyltransferase (EC 2.1.1.267), FAOMT (C7AE94). Source: A novel cation-dependent O-methyltransferase involved in anthocyanin methylation in grapevine (PMID 19525322).
  forward direction; tissue berry; rate law Michaelis-Menten; recombinant; pH 7.5; concentration(Delphinidin 3-O-glucoside) 3e-06 to 0.0005 M, kcat 0.118 ± 0.012 s^-1, kcat/Km(Delphinidin 3-O-glucoside) 2470 ± 441 M^-1 s^-1, concentration(S-Adenosyl-L-methionine) 0.0001 M, Km(Delphinidin 3-O-glucoside) 4.4e-05 ± 6e-06 M, concentration(unknown compound) 0.008 mg/ml

Reaction: S-Adenosyl-L-methionine + Delphinidin 3-O-glucoside <-> S-Adenosyl-L-homocysteine + Petunidin 3-O-glucoside (SABIO-RK)